Thermodynamics of the reactions of 2-dehydro-3-deoxyphosphogluconate aldolase (EC 4.1.2.14), NIST TECRDB

6-phospho-2-dehydro-3-deoxy-D-gluconate(aq) = pyruvate(aq) + D-glyceraldehyde 3-phosphate(aq)
  Doudoroff M.; Shuster C.W.; Bacteriol. Proc. p. 44 (1962).
  - K' 0.0016, T 298.15 K, pH 6.8, rating C
6-phospho-2-dehydro-3-deoxy-D-gluconate(aq) = pyruvate(aq) + D-glyceraldehyde 3-phosphate(aq)
  Meloche H.P.; Wood W.A.; J. Biol. Chem.; 239 3511 (1964). Method: spectrophotometry and radioactivity. Buffer: imidazole.
  - K' 0.0012, T 298.15 K, pH 8, rating C